Curated chemical-gene interactions, Comparative Toxicogenomics Database (part 1 of 2)
Organism: Rattus norvegicus

The compound results in increased expression of protein:
- Aifm1 (PMID 16497721)
- Mtor (PMID 29518472)
- Sqstm1 (PMID 24833599)

The compound results in decreased expression of mRNA:
- Atg5, Map1lc3b (PMID 30611790)
- Becn1 (PMID 18619688)

The compound results in decreased phosphorylation of protein:
- Eif4ebp1, Mtor, Rps6kb1 (PMID 26804764)

The compound results in decreased expression of protein:
- Atg5 (PMID 30611790)
- Becn1 (PMID 18619688)

Interactions in context:
- the compound promotes the reaction [Corticosterone results in decreased expression of ACAN protein] (PMID 38759937)
- the compound inhibits the reaction [rhoifolin inhibits the reaction [IL1B protein results in increased expression of ADAMTS5 protein]] (PMID 34122080)
- the compound inhibits the reaction [Berberine inhibits the reaction [Cisplatin results in increased expression of AGER mRNA]] (PMID 39645019)
- the compound inhibits the reaction [aristolochic acid I results in increased expression of ATG5 protein] (PMID 23939141)
- the compound inhibits the reaction [N-(1,3-benzodioxol-5-ylmethyl)-2,6-dichlorobenzamide inhibits the reaction [Glucose results in decreased expression of ATG5 protein]] (PMID 29128638)
- the compound inhibits the reaction [sphingosine 1-phosphate results in increased expression of ATG5 protein] (PMID 37169277)
- the compound promotes the reaction [Lipopolysaccharides results in increased expression of ATG5 protein] (PMID 37654027)
- the compound inhibits the reaction [3,8-dihydroxy-6H-dibenzo(b,d)pyran-6-one inhibits the reaction [Doxorubicin results in increased expression of BAX protein]] (PMID 39725191)
- the compound inhibits the reaction [Berberine inhibits the reaction [Cisplatin results in increased expression of BAX protein]] (PMID 39645019)
- the compound inhibits the reaction [citreoviridin results in increased expression of BAX protein] (PMID 31419397)
- the compound inhibits the reaction [osthol inhibits the reaction [Antineoplastic Agents, Immunological results in increased expression of BAX protein]] (PMID 37769856)
- the compound promotes the reaction [4-nonylphenol results in increased expression of BAX protein] (PMID 26804764)
- the compound inhibits the reaction [3,8-dihydroxy-6H-dibenzo(b,d)pyran-6-one inhibits the reaction [Doxorubicin results in decreased expression of BCL2 protein]] (PMID 39725191)
- the compound inhibits the reaction [Berberine inhibits the reaction [Cisplatin results in decreased expression of BCL2 protein]] (PMID 39645019)
- the compound inhibits the reaction [citreoviridin results in decreased expression of BCL2 protein] (PMID 31419397)
- the compound inhibits the reaction [2,4,4'-trichlorobiphenyl results in increased expression of BECN1 protein] (PMID 29518472)
- the compound inhibits the reaction [2,5,2',5'-tetrachlorobiphenyl results in increased expression of BECN1 protein] (PMID 29518472)
- the compound inhibits the reaction [4-nonylphenol results in increased expression of BECN1 protein] (PMID 26804764)
- the compound inhibits the reaction [Acrylamide results in increased expression of BECN1 protein] (PMID 33545342)
- the compound inhibits the reaction [Berberine inhibits the reaction [Cisplatin results in decreased expression of BECN1 protein]] (PMID 39645019)
- the compound inhibits the reaction [Ethanol promotes the reaction [Mirtazapine results in increased expression of BECN1 protein]] (PMID 35066094)
- the compound inhibits the reaction [glycidamide results in increased expression of BECN1 protein] (PMID 33545342)
- the compound inhibits the reaction [Mirtazapine results in increased expression of BECN1 protein] (PMID 35066094)
- the compound inhibits the reaction [osthol inhibits the reaction [Antineoplastic Agents, Immunological results in decreased expression of BECN1 protein]] (PMID 37769856)
- the compound inhibits the reaction [[Paclitaxel co-treated with Cadmium] results in increased expression of BECN1 protein] (PMID 26582496)
- the compound inhibits the reaction [T-2 Toxin results in increased expression of BECN1 mRNA] (PMID 30629952)
- the compound promotes the reaction [Lipopolysaccharides results in increased cleavage of CASP1 protein] (PMID 37654027)
- the compound promotes the reaction [[Zearalenone co-treated with Lipopolysaccharides] results in increased expression of CASP1 protein modified form] (PMID 31586597)
- the compound inhibits the reaction [3,8-dihydroxy-6H-dibenzo(b,d)pyran-6-one inhibits the reaction [Doxorubicin results in increased cleavage of CASP3 protein]] (PMID 39725191)
- the compound inhibits the reaction [Aminolevulinic Acid analog results in increased activity of CASP3 protein] (PMID 20426806)
- the compound inhibits the reaction [osthol inhibits the reaction [Antineoplastic Agents, Immunological results in increased expression of CASP3 protein]] (PMID 37769856)
- the compound inhibits the reaction [Oxidopamine results in increased expression of CASP3 protein modified form] (PMID 28802652)
- the compound inhibits the reaction [sodium arsenite results in increased activity of CASP3 protein] (PMID 25639566)
- the compound promotes the reaction [4-nonylphenol results in increased cleavage of CASP3 protein] (PMID 26804764)
- the compound promotes the reaction [Methamphetamine results in increased cleavage of CASP3 protein] (PMID 34374793)
- the compound promotes the reaction [Staurosporine results in increased cleavage of CASP3 protein] (PMID 16497721)
- the compound promotes the reaction [T-2 Toxin results in increased expression of CASP3 protein modified form] (PMID 30629952)
- the compound inhibits the reaction [Aminolevulinic Acid analog results in increased activity of CASP9 protein] (PMID 20426806)
- the compound promotes the reaction [Staurosporine results in increased cleavage of CASP9 protein] (PMID 16497721)
- the compound inhibits the reaction [citreoviridin results in increased secretion of [CKM protein binds to CKB protein]] (PMID 31419397)
- the compound inhibits the reaction [Ethanol promotes the reaction [Mirtazapine results in increased expression of COL1A1 mRNA]] (PMID 35066094)
- the compound inhibits the reaction [Mirtazapine results in increased expression of COL1A1 mRNA] (PMID 35066094)
- the compound inhibits the reaction [sphingosine 1-phosphate results in increased expression of COL1A1 protein] (PMID 37169277)
- the compound inhibits the reaction [rhoifolin inhibits the reaction [IL1B protein results in decreased expression of COL2A1 protein]] (PMID 34122080)
- the compound inhibits the reaction [Berberine inhibits the reaction [Cisplatin results in increased expression of CST3 protein]] (PMID 39645019)
- the compound promotes the reaction [Lipopolysaccharides results in increased expression of DDIT3 protein] (PMID 37654027)
- the compound promotes the reaction [Lipopolysaccharides results in increased phosphorylation of EIF2AK3 protein] (PMID 37654027)
- the compound inhibits the reaction [Sirolimus results in increased expression of ENO2 protein] (PMID 26676567)
- the compound inhibits the reaction [sphingosine 1-phosphate results in increased expression of FN1 protein] (PMID 37169277)
- the compound inhibits the reaction [sphingosine 1-phosphate results in increased phosphorylation of and results in increased lipidation of FN1 protein] (PMID 37169277)
- the compound promotes the reaction [erastin results in increased expression of FTH1 protein] (PMID 32937103)
- the compound inhibits the reaction [sodium arsenite results in decreased expression of GAP43] (PMID 25639566)
- the compound inhibits the reaction [[lead acetate results in increased abundance of Lead] which results in decreased expression of GJA1 protein] (PMID 33242459)
- the compound promotes the reaction [Lipopolysaccharides results in increased expression of GSDMD protein] (PMID 37654027)
- the compound inhibits the reaction [Berberine inhibits the reaction [Cisplatin results in increased expression of HAVCR1 protein]] (PMID 39645019)
- the compound inhibits the reaction [Berberine inhibits the reaction [Cisplatin results in increased expression of HMGB1 mRNA]] (PMID 39645019)
- the compound inhibits the reaction [sphingosine 1-phosphate results in increased expression of IL18 protein] (PMID 37169277)
- the compound inhibits the reaction [lead acetate results in increased expression of IL1B protein] (PMID 32879255)
- the compound inhibits the reaction [rhoifolin inhibits the reaction [IL1B protein results in increased expression of MMP13 protein]] (PMID 34122080)
- the compound inhibits the reaction [rhoifolin inhibits the reaction [IL1B protein results in increased expression of NOS2 protein]] (PMID 34122080)
- the compound inhibits the reaction [rhoifolin inhibits the reaction [IL1B protein results in increased expression of PTGS2 protein]] (PMID 34122080)
- the compound promotes the reaction [[Zearalenone co-treated with Lipopolysaccharides] results in increased expression of IL1B protein modified form] (PMID 31586597)
- the compound inhibits the reaction [Berberine inhibits the reaction [Cisplatin results in increased expression of IL6 protein]] (PMID 39645019)
- the compound inhibits the reaction [Berberine inhibits the reaction [Cisplatin results in decreased expression of KL mRNA]] (PMID 39645019)
- the compound inhibits the reaction [Berberine inhibits the reaction [Cisplatin results in increased expression of LCN2 protein]] (PMID 39645019)
- the compound inhibits the reaction [2,4,4'-trichlorobiphenyl results in increased cleavage of MAP1LC3B protein] (PMID 29518472)
- the compound inhibits the reaction [2,5,2',5'-tetrachlorobiphenyl results in increased cleavage of MAP1LC3B protein] (PMID 29518472)
- the compound inhibits the reaction [Corticosterone results in increased lipidation of MAP1LC3B protein] (PMID 38759937)
- the compound inhibits the reaction [Dibutyl Phthalate results in increased cleavage of MAP1LC3B protein] (PMID 26804720)
- the compound inhibits the reaction [erastin results in increased expression of MAP1LC3B protein modified form] (PMID 32937103)
- the compound inhibits the reaction [N-(1,3-benzodioxol-5-ylmethyl)-2,6-dichlorobenzamide inhibits the reaction [Glucose results in decreased expression of MAP1LC3B protein]] (PMID 29128638)
- the compound inhibits the reaction [osthol inhibits the reaction [Antineoplastic Agents, Immunological results in decreased lipidation of MAP1LC3B protein]] (PMID 37769856)
- the compound inhibits the reaction [Sirolimus results in increased expression of MAP1LC3B protein modified form] (PMID 18640276)
- the compound results in decreased expression of and results in decreased cleavage of MAP1LC3B protein (PMID 30611790)
- the compound inhibits the reaction [Sirolimus results in increased expression of MAP2 protein] (PMID 26676567)
- the compound inhibits the reaction [lead acetate results in increased expression of MPO protein] (PMID 32879255)
- the compound inhibits the reaction [Berberine inhibits the reaction [Cisplatin results in increased phosphorylation of MTOR protein]] (PMID 39645019)
- the compound inhibits the reaction [erastin results in decreased expression of NCOA4 protein] (PMID 32937103)
- the compound inhibits the reaction [sphingosine 1-phosphate results in increased expression of NLRP3 protein] (PMID 37169277)
- the compound inhibits the reaction [Ethanol promotes the reaction [Mirtazapine results in increased expression of NPPB mRNA]] (PMID 35066094)
- the compound inhibits the reaction [Mirtazapine results in increased expression of NPPB mRNA] (PMID 35066094)
- the compound inhibits the reaction [aristolochic acid I results in increased cleavage of PARP1 protein] (PMID 23939141)
- the compound promotes the reaction [Methamphetamine results in increased cleavage of PARP1 protein] (PMID 34374793)
- the compound inhibits the reaction [Ethanol promotes the reaction [Mirtazapine results in increased expression of PIK3C3 protein]] (PMID 35066094)
- the compound inhibits the reaction [Mirtazapine results in increased expression of PIK3C3 protein] (PMID 35066094)
- the compound inhibits the reaction [3,8-dihydroxy-6H-dibenzo(b,d)pyran-6-one inhibits the reaction [Doxorubicin results in decreased expression of PINK1 protein]] (PMID 39725191)
- the compound inhibits the reaction [Berberine inhibits the reaction [Cisplatin results in decreased phosphorylation of PRKAA1 protein]] (PMID 39645019)
- the compound inhibits the reaction [3,8-dihydroxy-6H-dibenzo(b,d)pyran-6-one inhibits the reaction [Doxorubicin results in decreased expression of PRKN protein]] (PMID 39725191)
- the compound inhibits the reaction [Berberine inhibits the reaction [Cisplatin results in increased phosphorylation of RELA protein]] (PMID 39645019)
- the compound promotes the reaction [Zearalenone results in increased phosphorylation of and affects the localization of RELA protein] (PMID 31586597)
- the compound inhibits the reaction [2,4,4'-trichlorobiphenyl results in increased expression of SQSTM1 protein] (PMID 29518472)
- the compound inhibits the reaction [2,5,2',5'-tetrachlorobiphenyl results in increased expression of SQSTM1 protein] (PMID 29518472)
- the compound inhibits the reaction [3,8-dihydroxy-6H-dibenzo(b,d)pyran-6-one inhibits the reaction [Doxorubicin results in increased expression of SQSTM1 protein]] (PMID 39725191)
- the compound inhibits the reaction [Corticosterone results in decreased expression of SQSTM1 protein] (PMID 38759937)
- the compound inhibits the reaction [Ethanol promotes the reaction [Mirtazapine results in increased expression of SQSTM1 protein]] (PMID 35066094)
- the compound inhibits the reaction [fenvalerate results in decreased expression of SQSTM1 protein] (PMID 31734597)
- the compound inhibits the reaction [Mirtazapine results in increased expression of SQSTM1 protein] (PMID 35066094)
- the compound inhibits the reaction [N-(1,3-benzodioxol-5-ylmethyl)-2,6-dichlorobenzamide inhibits the reaction [Glucose results in increased expression of SQSTM1 protein]] (PMID 29128638)
- the compound inhibits the reaction [osthol inhibits the reaction [Antineoplastic Agents, Immunological results in increased expression of SQSTM1 protein]] (PMID 37769856)
- the compound inhibits the reaction [fenvalerate results in decreased expression of TH protein] (PMID 31734597)
- the compound inhibits the reaction [Oxidopamine results in decreased expression of TH protein] (PMID 28802652)
- the compound inhibits the reaction [lead acetate results in increased expression of TNF protein] (PMID 32879255)
- the compound promotes the reaction [[Zearalenone co-treated with Lipopolysaccharides] results in increased expression of TNF protein] (PMID 31586597)
- the compound inhibits the reaction [citreoviridin results in increased secretion of TNNT2 protein] (PMID 31419397)
- the compound affects the reaction [N-(1,3-benzodioxol-5-ylmethyl)-2,6-dichlorobenzamide affects the reaction [Glucose affects the phosphorylation of ULK1 protein]] (PMID 29128638)
- the compound inhibits the reaction [2,4,4'-trichlorobiphenyl results in increased expression of ULK1 protein] (PMID 29518472)

Compound: 3-methyladenine (MeSH C025946)
